aldose 1-dehydrogenase [NAD(P)(+)]
Rhea reaction RHEA:17925

Enzyme classification: EC 1.1.1.359, aldose 1-dehydrogenase [NAD(P)(+)]; EC 1.1.1.376, L-arabinose 1-dehydrogenase [NAD(P)(+)]; EC 1.1.1.46, L-arabinose 1-dehydrogenase
Equation: alpha-L-arabinopyanose + NAD(+) = L-arabinono-1,4-lactone + NADH + H(+)
Left side:
- alpha-L-arabinopyanose [α-L-arabinopyranose]: CHEBI:46987; formula C5H10O5, charge 0; SMILES O[C@@H]1[C@@H](O)[C@@H](O)CO[C@H]1O
- NAD(+) [NAD(1−)]: CHEBI:57540; formula C21H26N7O14P2, charge -1; SMILES NC(=O)c1ccc[n+]([C@@H]2O[C@H](COP(=O)([O-])OP(=O)([O-])OC[C@H]3O[C@@H](n4cnc5c(N)ncnc54)[C@H](O)[C@@H]3O)[C@@H](O)[C@H]2O)c1
Right side:
- L-arabinono-1,4-lactone: CHEBI:17100; formula C5H8O5, charge 0; SMILES O=C1O[C@@H](CO)[C@H](O)[C@H]1O
- NADH [NADH(2−)]: CHEBI:57945; formula C21H27N7O14P2, charge -2; SMILES NC(=O)C1=CN([C@@H]2O[C@H](COP(=O)([O-])OP(=O)([O-])OC[C@H]3O[C@@H](n4cnc5c(N)ncnc54)[C@H](O)[C@@H]3O)[C@@H](O)[C@H]2O)C=CC1
- H(+) [hydron]: CHEBI:15378; formula H, charge 1; SMILES [H+]
Reaction SMILES (left to right): O[C@@H]1[C@@H](O)[C@@H](O)CO[C@H]1O.NC(=O)C1=CC=C[N+]([C@@H]2O[C@H](COP(=O)([O-])OP(=O)([O-])OC[C@H]3O[C@@H](N4C=NC5=C4N=CN=C5N)[C@H](O)[C@@H]3O)[C@@H](O)[C@H]2O)=C1>>O=C1O[C@@H](CO)[C@H](O)[C@H]1O.NC(=O)C1=CN([C@@H]2O[C@H](COP(=O)([O-])OP(=O)([O-])OC[C@H]3O[C@@H](N4C=NC5=C4N=CN=C5N)[C@H](O)[C@@H]3O)[C@@H](O)[C@H]2O)C=CC1.[H+]
Status: approved, chemically balanced.
Gene Ontology function: GO:0050022 L-arabinose 1-dehydrogenase (NAD+) activity
Cross-references: MetaCyc L-ARABINOSE-1-DEHYDROGENASE-RXN; MetaCyc RXN-8774; KEGG R01757

Enzymes curated in Swiss-Prot (2 proteins, 2 organisms):
- Azospirillum brasilense: araA, L-arabinose 1-dehydrogenase (NAD(P)(+)) (Q53TZ2; experimental; PMID:16326697)
- Haloferax volcanii (strain ATCC 29605 / DSM 3757 / JCM 8879 / NBRC 14742 / NCIMB 2012 / VKM B-1768 / DS2) (Halobacterium volcanii): xacB, L-arabinose 1-dehydrogenase (NAD(P)(+)) (D4GP33; experimental; PMID:23949136)

Literature: PMID:23949136, PMID:16326697, PMID:25236800, PMID:13271422
